11beta,17beta-Dihydroxy-6alpha,17-dimethylandrost-4-en-3-one
KEGG compound C15011

[Properties]
  Formula: C21H32O3
  Exact mass: 332.2351
  Mol weight: 332.48

[Cross-references]
  PubChem: 17396008
  ChEBI: 79534
  NIKKAJI: J2.791.529I
